Organism: Sulfurisphaera tokodaii (strain DSM 16993 / JCM 10545 / NBRC 100140 / 7) (Sulfolobus tokodaii)

Member: 3-phosphoshikimate 1-carboxyvinyltransferase, gene aroA (STK_22770), UniProt Q96Y91, EC 2.5.1.19
  3-phosphoshikimate + phosphoenolpyruvate => 5-O-(1-carboxyvinyl)-3-phosphoshikimate + phosphate [RHEA:21256]
  Location: Cytoplasm
  Function: Catalyzes the transfer of the enolpyruvyl moiety of phosphoenolpyruvate (PEP) to the 5-hydroxyl of shikimate-3-phosphate (S3P) to produce enolpyruvyl shikimate-3-phosphate and inorganic phosphate.
  Evidence for the pathway: by sequence model

Sub-pathway: chorismate from D-erythrose 4-phosphate and phosphoenolpyruvate
Step 2 of 7: 3-dehydroquinate synthase, gene aroB (STK_22720), UniProt Q96Y96, EC 4.2.3.4
  7-phospho-2-dehydro-3-deoxy-D-arabino-heptonate = 3-dehydroquinate + phosphate [RHEA:21968]
  Cofactors: NAD(+), Co(2+), Zn(2+)
  Location: Cytoplasm
  Function: Catalyzes the conversion of 3-deoxy-D-arabino-heptulosonate 7-phosphate (DAHP) to dehydroquinate (DHQ).
  Evidence for the pathway: by sequence model
Step 3 of 7: 3-dehydroquinate dehydratase, gene aroD (STK_22780), UniProt Q96Y90, EC 4.2.1.10
  3-dehydroquinate = 3-dehydroshikimate + H2O [RHEA:21096]
  Function: Involved in the third step of the chorismate pathway, which leads to the biosynthesis of aromatic amino acids. Catalyzes the cis-dehydration of 3-dehydroquinate (DHQ) and introduces the first double bond of the aromatic ring to yield 3-dehydroshikimate.
  Evidence for the pathway: by sequence model
Step 4 of 7: Shikimate dehydrogenase, gene aroE (STK_22730), UniProt Q96Y95, EC 1.1.1.25
  shikimate + NADP(+) = 3-dehydroshikimate + NADPH + H(+) [RHEA:17737]
Step 7 of 7: Chorismate synthase, gene aroC (STK_22740), UniProt Q96Y94, EC 4.2.3.5
  5-O-(1-carboxyvinyl)-3-phosphoshikimate = chorismate + phosphate [RHEA:21020]
  Cofactors: FMNH2
  Evidence for the pathway: by sequence model

Pathway: chorismate biosynthesis (metabolic intermediate biosynthesis) in Sulfurisphaera tokodaii (strain DSM 16993 / JCM 10545 / NBRC 100140 / 7) (Sulfolobus tokodaii).
